Relations of Homo sapiens ZBTB48 in Comparative Toxicogenomics Database, through Pathway Commons

ZBTB48 is affected by FR900359 [PMID 37730182]; N(alpha)-methyl-L-tryptophan [PMID 31054353]; caffeine [PMID 35688186]; ethanol [PMID 29432896]; methyl methanesulfonate [PMID 23649840]; ozone [PMID 35430440]; perfluorooctanoic acid [PMID 36326898]; sunitinib [PMID 31533062]; temozolomide [PMID 31758290].